RHEA:57052: 3-oxoisoapionate decarboxylase

Enzyme classification: EC 4.1.1.120, 3-oxoisoapionate decarboxylase
Equation: 3-oxoisoapionate + H(+) = L-erythrulose + CO2
Left side:
- 3-oxoisoapionate: CHEBI:141353; formula C5H7O6, charge -1; SMILES O=C([O-])C(O)(CO)C(=O)CO
- H(+) [hydron]: CHEBI:15378; formula H, charge 1; SMILES [H+]
Right side:
- L-erythrulose: CHEBI:27913; formula C4H8O4, charge 0; SMILES O=C(CO)[C@@H](O)CO
- CO2 [carbon dioxide]: CHEBI:16526; formula CO2, charge 0; SMILES O=C=O
Reaction SMILES (left to right): O=C([O-])C(O)(CO)C(=O)CO.[H+]>>O=C(CO)[C@@H](O)CO.O=C=O
Status: approved, chemically balanced.
Cross-references: MetaCyc RXN-20937

Enzymes curated in Swiss-Prot (1 proteins, 1 organisms):
- Pectobacterium atrosepticum (strain SCRI 1043 / ATCC BAA-672) (Erwinia carotovora subsp. atroseptica): oiaC, 3-oxo-isoapionate decarboxylase (Q6D8V4; experimental; PMID:29867142)

Literature: PMID:29867142
